Binding of inhibitor to mitochondrial complex III
Key event 1653, AOP-Wiki

Level of organisation: Molecular
Downstream events: Inhibition, Mitochondrial complex III

Part of:
- Mitochondrial complex inhibition leading to liver injury (AOP 273, as molecular initiating event)